Reaction: H+ + NADPH + O2 + Omeprazole <-> Unknown + H2O + NADP+ (SABIO-RK)

Homo sapiens: With reduced flavin or flavoprotein as one donor, and incorporation of one atom of oxygen (EC 1.14.14).
  - H+ + Omeprazole + NADPH + O2 => H2O + Unknown + NADP+; rate law Mixed inhibition; recombinant; 37 °C; concentration(Mg2+) 0.01 M, Ki(Rosmarinate) 3.16e-05 M, concentration(Rosmarinate) 1e-07 to 0.0002 M, concentration(NADPH) 0.001 M, concentration(unknown compound) 2e-08 M, concentration(Omeprazole) 2e-05 M, IC50(Rosmarinate) 3.96e-05 ± 2.3e-05 M